Organism: Caldicellulosiruptor saccharolyticus (strain ATCC 43494 / DSM 8903 / Tp8T 6331)

Member: Phosphate acyltransferase, gene plsX (Csac_1602), UniProt A4XJV9, EC 2.3.1.274
  a fatty acyl-[ACP] + phosphate = an acyl phosphate + holo-[ACP] [RHEA:42292]
  Location: Cytoplasm
  Function: Catalyzes the reversible formation of acyl-phosphate (acyl-PO(4)) from acyl-[acyl-carrier-protein] (acyl-ACP). This enzyme utilizes acyl-ACP as fatty acyl donor, but not acyl-CoA.
  Evidence for the pathway: by sequence model

Pathway: phospholipid metabolism (lipid metabolism) in Caldicellulosiruptor saccharolyticus (strain ATCC 43494 / DSM 8903 / Tp8T 6331).
